Organism: Shewanella loihica (strain ATCC BAA-1088 / PV-4)

Member: Elongation factor P, gene efp (Shew_1915), UniProt A3QE83
  Location: Cytoplasm
  Function: Involved in peptide bond synthesis. Stimulates efficient translation and peptide-bond synthesis on native or reconstituted 70S ribosomes in vitro. Probably functions indirectly by altering the affinity of the ribosome for aminoacyl-tRNA, thus increasing their reactivity as acceptors for peptidyl transferase.
  Evidence for the pathway: by sequence model

Pathway: polypeptide chain elongation (protein biosynthesis) in Shewanella loihica (strain ATCC BAA-1088 / PV-4).
